ATG22 (SGD:S000000543)
GO-CAM causal activity model. Organism: Saccharomyces cerevisiae S288C.

Annotated activities:
- ATG22 acts in amino acid transmembrane export from vacuole [PMID 17021250]
- ATG22 has no recorded molecular function [GO_REF:0000015]
Other statements:
- ATG22 (located in fungal-type vacuole membrane) [PMID 17021250]